Relations of Homo sapiens carboxyphosphate(2-) in HumanCyc, through Pathway Commons
Pathway Commons derived these pairs by rule from the database's reactions. Any PMIDs belong to those reactions, and may not test the pair.

carboxyphosphate(2-) is produced from hydrogencarbonate.
carboxyphosphate(2-) is used to produce carbamate.
carboxyphosphate(2-) reacts with ammonia; ammonium.